Regulator: SRCAP
Type: protein
Organism: Homo sapiens
Identifier: Q6ZRS2
Protein name: Chromatin remodeling protein SRCAP

Targets:
1. SRCAP up-regulates the activity of AR by binding. PMID 20432434
2. SRCAP increases the expression of KLK3 by transcriptional regulation (indirect). PMID 20432434